Automatic matches of the figure's words to Homo sapiens gene names (unchecked): PRR3, CCA1, PRR5, PRR7, PRR9, ELF3, ELF4, EFL1

Caption: Schematic representation of gene networks regulating flowering time showing differentially expressed genes in cid3cid4. Gene regulatory networks are based on previously reported work [,,,,,]. Black arrows and blunt head arrows indicate positive or negative effects, respectively, in the pathway. Differentially expressed genes between the cid3cid4 mutant and wild-type Col-0 are displayed in rectangles divided in two zones, each one of them in a green–yellow–red scale, upregulated genes are highlighted in green shades, and downregulated genes are highlighted in red shades. The left zone includes the values of 2 weeks-old plants, and the right zone the plants at bolting. Genes within the dotted rectangles did not show differential expression. Floral integrator genes are shadowed in violet. Floral meristem identity genes of the ABC model are shadowed in gray. A light gray rectangle encircles genes involved in photoperiodic flowering, and a gray rectangle encircles genes involved in the circadian clock. The dotted line below ELF4 connects to three ELF4 paralogs, ELF4-like1,3 and 4 whose function has not been well established. Gene code values of the differentially expressed genes are displayed in .
Paper: The ATXN2 Orthologs CID3 and CID4, Act Redundantly to In-Fluence Developmental Pathways throughout the Life Cycle of Arabidopsis thaliana. Zaira M. López-Juárez, et al. Int J Mol Sci. 2021 Mar;22(6):3068. PMC8002431, F4
Pathway figure: Gene networks regulating flowering time showing differentially expressed genes in cid3cid4
